BioModels MODEL9086628127: Hayer2005_simple_AMPAR_traff_model2

Publication: PMID 16110334

Compartments: default_compartment (size 1e-18); dendrite_geometry (size 5e-15); spine_geometry (size 9e-17); PSD_geometry (size 1e-17)

Species
- Membrane_slash_PP1_minus_active [PSD_geometry]: initial 0.333333
- Membrane_slash_PP1_minus_active_slash_PP1_slash_PP1_cplx [PSD_geometry]: initial 0
- Membrane_slash_PP1_minus_active_slash_PP1_sbo_1_sbc__slash_PP1_sbo_1_sbc__cplx [PSD_geometry]: initial 0
- Membrane_slash_MR_star_ [PSD_geometry]: initial 0
- Membrane_slash_MR [PSD_geometry]: initial 0
- Membrane_slash_MR_star__star_ [PSD_geometry]: initial 0
- Internal_slash_IR_star__star_ [spine_geometry]: initial 0
- Internal_slash_IR [spine_geometry]: initial 0
- Internal_slash_IR_star_ [spine_geometry]: initial 0
- PKA_minus_active_slash_memb_minus_PKA_minus_act_slash_memb_minus_PKA_minus_act_cplx [spine_geometry]: initial 0
- PKA_minus_active_slash_internal_minus_PKA_minus_act_slash_internal_minus_PKA_minus_act_cplx [spine_geometry]: initial 0
- PKA_minus_active_slash_memb_minus_PKA_minus_act_sbo_1_sbc__slash_memb_minus_PKA_minus_act_sbo_1_sbc__cplx [spine_geometry]: initial 0
- PKA_minus_active_slash_internal_minus_PKA_minus_act_sbo_1_sbc__slash_internal_minus_PKA_minus_act_sbo_1_sbc__cplx [spine_geometry]: initial 0
- Anchor [PSD_geometry]: initial 27.3333
- PKA_minus_active [spine_geometry]: initial 0.0185185; fixed
- Bulk_AMPAR [dendrite_geometry]: initial 0.003; fixed

Reactions
1. to_memb: Anchor [PSD_geometry] + Internal_slash_IR_star__star_ [spine_geometry] <=> Membrane_slash_MR_star__star_ [PSD_geometry]
   rate = kf * Anchor * Internal_slash_IR_star__star_ - kb * Membrane_slash_MR_star__star_
   with kf = 1.08e-19 litre^2 10^-6 mole^-1 second^-1, kb = 8e-20 litre second^-1
2. from_memb: Membrane_slash_MR [PSD_geometry] <=> Anchor [PSD_geometry] + Internal_slash_IR [spine_geometry]
   rate = kf * Membrane_slash_MR - kb * Anchor * Internal_slash_IR
   with kf = 8e-21 litre second^-1, kb = 0 litre^2 10^-6 mole^-1 second^-1
3. exchange: Bulk_AMPAR [dendrite_geometry] <=> Internal_slash_IR [spine_geometry]
   rate = kf * Bulk_AMPAR - kb * Internal_slash_IR
   with kf = 9e-17 litre second^-1, kb = 9e-17 litre second^-1
4. degradation_sbo_1_sbc_: Internal_slash_IR_star__star_ [spine_geometry] <=> Bulk_AMPAR [dendrite_geometry]
   rate = kf * Internal_slash_IR_star__star_ - kb * Bulk_AMPAR
   with kf = 1.8e-21 litre second^-1, kb = 0 litre second^-1
5. degradation: Internal_slash_IR_star_ [spine_geometry] <=> Bulk_AMPAR [dendrite_geometry]
   rate = kf * Internal_slash_IR_star_ - kb * Bulk_AMPAR
   with kf = 1.8e-21 litre second^-1, kb = 0 litre second^-1
6. Membrane_slash_PP1_minus_active_slash_PP1_1: Membrane_slash_MR_star_ [PSD_geometry] + Membrane_slash_PP1_minus_active [PSD_geometry] <=> Membrane_slash_PP1_minus_active_slash_PP1_slash_PP1_cplx [PSD_geometry]
   rate = k1 * Membrane_slash_MR_star_ * Membrane_slash_PP1_minus_active - k2 * Membrane_slash_PP1_minus_active_slash_PP1_slash_PP1_cplx
   with k1 = 1.75002e-17 litre^2 10^-6 mole^-1 second^-1, k2 = 1.4e-17 litre second^-1
   Note that Km is halved from 2 to 1, as compared to original detailed model. This is because each substrate represents two subunits of the original detailed model.
7. Membrane_slash_PP1_minus_active_slash_PP1_2: Membrane_slash_PP1_minus_active_slash_PP1_slash_PP1_cplx [PSD_geometry] => Membrane_slash_MR [PSD_geometry] + Membrane_slash_PP1_minus_active [PSD_geometry]
   rate = k3 * Membrane_slash_PP1_minus_active_slash_PP1_slash_PP1_cplx
   with k3 = 3.5e-18 litre second^-1
8. Membrane_slash_PP1_minus_active_slash_PP1_sbo_1_sbc__1: Membrane_slash_MR_star__star_ [PSD_geometry] + Membrane_slash_PP1_minus_active [PSD_geometry] <=> Membrane_slash_PP1_minus_active_slash_PP1_sbo_1_sbc__slash_PP1_sbo_1_sbc__cplx [PSD_geometry]
   rate = k1 * Membrane_slash_MR_star__star_ * Membrane_slash_PP1_minus_active - k2 * Membrane_slash_PP1_minus_active_slash_PP1_sbo_1_sbc__slash_PP1_sbo_1_sbc__cplx
   with k1 = 1.75002e-17 litre^2 10^-6 mole^-1 second^-1, k2 = 1.4e-17 litre second^-1
   Note halving of Km from 2 to 1. See also notes for internal-PKA-act. Basically, the enzyme must act on two substrate subunits which are lumped in the current simplification of the original detailed model. We thank an anonymous reviewer for pointing this out.
9. Membrane_slash_PP1_minus_active_slash_PP1_sbo_1_sbc__2: Membrane_slash_PP1_minus_active_slash_PP1_sbo_1_sbc__slash_PP1_sbo_1_sbc__cplx [PSD_geometry] => Membrane_slash_MR_star_ [PSD_geometry] + Membrane_slash_PP1_minus_active [PSD_geometry]
   rate = k3 * Membrane_slash_PP1_minus_active_slash_PP1_sbo_1_sbc__slash_PP1_sbo_1_sbc__cplx
   with k3 = 3.5e-18 litre second^-1
10. PKA_minus_active_slash_memb_minus_PKA_minus_act_1: Membrane_slash_MR [PSD_geometry] + PKA_minus_active [spine_geometry] <=> PKA_minus_active_slash_memb_minus_PKA_minus_act_slash_memb_minus_PKA_minus_act_cplx [spine_geometry]
   rate = k1 * Membrane_slash_MR * PKA_minus_active - k2 * PKA_minus_active_slash_memb_minus_PKA_minus_act_slash_memb_minus_PKA_minus_act_cplx
   with k1 = 8.0001e-17 litre^2 10^-6 mole^-1 second^-1, k2 = 2.16e-15 litre second^-1
   Note halving of Km. See notes for internal-PKA-act enzymatic step.
11. PKA_minus_active_slash_memb_minus_PKA_minus_act_2: PKA_minus_active_slash_memb_minus_PKA_minus_act_slash_memb_minus_PKA_minus_act_cplx [spine_geometry] => Membrane_slash_MR_star_ [PSD_geometry] + PKA_minus_active [spine_geometry]
   rate = k3 * PKA_minus_active_slash_memb_minus_PKA_minus_act_slash_memb_minus_PKA_minus_act_cplx
   with k3 = 5.4e-16 litre second^-1
12. PKA_minus_active_slash_internal_minus_PKA_minus_act_1: Internal_slash_IR [spine_geometry] + PKA_minus_active [spine_geometry] <=> PKA_minus_active_slash_internal_minus_PKA_minus_act_slash_internal_minus_PKA_minus_act_cplx [spine_geometry]
   rate = k1 * Internal_slash_IR * PKA_minus_active - k2 * PKA_minus_active_slash_internal_minus_PKA_minus_act_slash_internal_minus_PKA_minus_act_cplx
   with k1 = 7.20009e-16 litre^2 10^-6 mole^-1 second^-1, k2 = 2.16e-15 litre second^-1
   Note that Km is halved from the main model, from 7.5 to 3.75. This is because here we lump two subunits into one, thus double the effective substrate conc that the enzyme must deal with. We thank an anonymous reviewer for pointing this out.
13. PKA_minus_active_slash_internal_minus_PKA_minus_act_2: PKA_minus_active_slash_internal_minus_PKA_minus_act_slash_internal_minus_PKA_minus_act_cplx [spine_geometry] => Internal_slash_IR_star_ [spine_geometry] + PKA_minus_active [spine_geometry]
   rate = k3 * PKA_minus_active_slash_internal_minus_PKA_minus_act_slash_internal_minus_PKA_minus_act_cplx
   with k3 = 5.4e-16 litre second^-1
14. PKA_minus_active_slash_memb_minus_PKA_minus_act_sbo_1_sbc__1: Membrane_slash_MR_star_ [PSD_geometry] + PKA_minus_active [spine_geometry] <=> PKA_minus_active_slash_memb_minus_PKA_minus_act_sbo_1_sbc__slash_memb_minus_PKA_minus_act_sbo_1_sbc__cplx [spine_geometry]
   rate = k1 * Membrane_slash_MR_star_ * PKA_minus_active - k2 * PKA_minus_active_slash_memb_minus_PKA_minus_act_sbo_1_sbc__slash_memb_minus_PKA_minus_act_sbo_1_sbc__cplx
   with k1 = 8.0001e-17 litre^2 10^-6 mole^-1 second^-1, k2 = 2.16e-15 litre second^-1
   Note halving of Km. See notes for internal-PKA-act enzyme step.
15. PKA_minus_active_slash_memb_minus_PKA_minus_act_sbo_1_sbc__2: PKA_minus_active_slash_memb_minus_PKA_minus_act_sbo_1_sbc__slash_memb_minus_PKA_minus_act_sbo_1_sbc__cplx [spine_geometry] => Membrane_slash_MR_star__star_ [PSD_geometry] + PKA_minus_active [spine_geometry]
   rate = k3 * PKA_minus_active_slash_memb_minus_PKA_minus_act_sbo_1_sbc__slash_memb_minus_PKA_minus_act_sbo_1_sbc__cplx
   with k3 = 5.4e-16 litre second^-1
16. PKA_minus_active_slash_internal_minus_PKA_minus_act_sbo_1_sbc__1: Internal_slash_IR_star_ [spine_geometry] + PKA_minus_active [spine_geometry] <=> PKA_minus_active_slash_internal_minus_PKA_minus_act_sbo_1_sbc__slash_internal_minus_PKA_minus_act_sbo_1_sbc__cplx [spine_geometry]
   rate = k1 * Internal_slash_IR_star_ * PKA_minus_active - k2 * PKA_minus_active_slash_internal_minus_PKA_minus_act_sbo_1_sbc__slash_internal_minus_PKA_minus_act_sbo_1_sbc__cplx
   with k1 = 7.20009e-16 litre^2 10^-6 mole^-1 second^-1, k2 = 2.16e-15 litre second^-1
   Note that Km is halved from the detailed model, as the reaction represents enzyme activity on 2 subunits.
17. PKA_minus_active_slash_internal_minus_PKA_minus_act_sbo_1_sbc__2: PKA_minus_active_slash_internal_minus_PKA_minus_act_sbo_1_sbc__slash_internal_minus_PKA_minus_act_sbo_1_sbc__cplx [spine_geometry] => Internal_slash_IR_star__star_ [spine_geometry] + PKA_minus_active [spine_geometry]
   rate = k3 * PKA_minus_active_slash_internal_minus_PKA_minus_act_sbo_1_sbc__slash_internal_minus_PKA_minus_act_sbo_1_sbc__cplx
   with k3 = 5.4e-16 litre second^-1